From Residues to Added-Value Bacterial Biopolymers as Nanomaterials for Biomedical Applications
From Residues to Added-Value Bacterial Biopolymers as Nanomaterials for Biomedical Applications. Francisco G. Blanco, et al. Nanomaterials (Basel). 2021 Jun;11(6):1492. PMC8228158, F2

Metabolic network of BC in Komagataeibacter xilynus E25. Sugars are metabolized through the pentoses phosphate pathway (PPP) to Glc-6-P, while glycolysis is not a relevant pathway in Komagataeibacter species due to the lack of phosphofructokinase. Glucose is partially oxidized in the periplasm to obtain reductor power. In the case of K. xylinus E25, the oxidation product is gluconic acid, although the final product is species-dependent. Ethanol is dehydrogenized to acetate by ADH1, an ADH2 inner-membrane-bound enzyme, and directed to Glc-6-P by the tricarboxylic acid cycle (TCA) and gluconeogenesis (GNG) pathways. Glc-6-P is isomerized to Glc-1-P by phosphoglucomutase (PGM) and is subsequently transformed to UDP-Glc by UTP–Glc-1-P uridylyltransferase (UGPT). Upon activation by c-di-GMP of BcsA, UDP-Glc units are polymerized into nascent glucan chains coupled with its translocation to the periplasm by means of cellulose synthase subunits BcsA (A) and BcsB (B). BcsC (C) is then involved in the arrangement of the nascent chains, and BcsD (D) forms the pore to export the nanofibrils. The main metabolic pathways, TCA, GNG, and PPP, are indicated in green. The pathway leading to BC synthesis is indicated in blue. Key enzymes, phosphoglucoisomerase (PGI), phosphoenol pyruvate carboxykinase (PEPCK), PGM, and UGPT are indicated. OAA: oxalacetate; PEP: phosphoenol pyruvate; 3PGA: 3-phosphoglycerate; GA3P: glyceraldehyde-3-P.

Possible Homo sapiens genes, matched automatically to the figure's text: PCK1, PCK2
